Type: protein
Organism: Homo sapiens

Targets:
- [this protein] up-regulates Osteoclast_differentiation (phenotype) (indirect). PMID 17572386
- [this protein] up-regulates the activity of TNFRSF11A by binding. PMID 12897775
- [this protein] up-regulates TNFRSF11B by binding. PMID 11733492

Regulator: TNFSF11
Identifier: O14788
Protein name: Tumor necrosis factor ligand superfamily member 11